Caption: Recent work has identified a pathway for cytosolic oxidized dopamine (DA) and αSynuclein accumulation due to dysfunction in synaptic vesicle endocytosis in human-derived dopaminergic neurons []. These byproducts can further inhibit mitochondrial function by impairing ATP production and increase reactive oxygen species production via mitochondrially mediated metabolism of cytosolic DA. In addition, they can contribute to lysosomal dysfunction, which may further involve defective proteolytic turnover of synaptic proteins and the accumulation of insoluble protein aggregates. It is conceivable that the convergence of synaptic, mitochondrial, and lysosomal dysfunction may exacerbate cytosolic DA and αSynuclein accumulation and ultimately result in cell death in Parkinson’s disease.Key Figure Deficits in Synaptic Vesicle Endocytosis Potentially Mediate Dopaminergic Neurodegeneration through Intersections with Mitochondrial and Lysosomal Dysfunction
Paper: Synaptic, Mitochondrial, and Lysosomal Dysfunction in Parkinson’s Disease. Maria Nguyen, et al. Trends Neurosci. 2019 Feb;42(2):140-149. PMC6452863, F2
Pathway figure: Recent work has identified a pathway for cytosolic oxidized dopamine (DA) and ASynuclein accumulation due to dysfunction in synaptic vesicle endocytosis in human-derived dopaminergic neurons
